Involvement of ACTN4 in cellular processes
Role of ACTN4 in Tumorigenesis, Metastasis, and EMT. Dmitri Tentler, et al. Cells. 2019 Nov;8(11):1427. PMC6912194, F1

Involvement of ACTN4 in cellular processes. ACTN4 is involved in multiple signaling pathways and intracellular processes. The main function of cytoplasmic ACTN4 is to crosslink actin filaments, thus affecting the F-actin dynamics and migration ability of cancer cells []. ACTN4 also regulates intercellular contacts via the interaction with cadherin/catenin adherent junctions. Upon loss of E-cadherin, ACTN4 stabilizes β-catenin released from the junction complexes and hence inhibits its proteasomal degradation [,]. Evidently, ACTN4 migrates to the nucleus where it affects the Wnt/β-catenin pathway. However, the mutual translocation of ACTN4 and beta-catenin into the nucleus has not been described. Upon becoming nuclear, ACTN4 interacts with a large number of transcription-related proteins, influencing expression of various genes. This includes the association of ACTN4 with NF-kappaB promoting the co-activation of RelA-mediated transcription [,]. The latter, in turn, may increase drug resistance and activation of the EMT program. Alternatively, ACTN4 may enhance transcription via the association with chromatin remodeling complexes [,], thereby affecting various aspects of cancer development.

Possible Homo sapiens genes, matched automatically to the figure's text: CDH3, CDH4, CDH9, CDH12, CDH13, CDH15, CDH18, CDH20, CDH19, CDH22, CDH1, CDH2, CDH5, CDH6, CDH7, CDH8, CDH10, CDH11, CDH16, CDH17, CDH24, ACTN4, ACTA1, ACTA2, ACTG1, ACTB, ACTC1, ACTG2, HDAC2, HDAC3, HDAC9, HDAC4, HDAC6, SIRT2, SIRT4, HDAC8, HDAC11, HDAC1, HDAC5, SIRT5, SIRT3, SIRT1, SIRT7, SIRT6, HDAC7, HDAC10, NFKB1, NFKB2, REL, RELA, RELB
